Pathway: UDP-N-acetyl-alpha-D-glucosamine biosynthesis
Organism: Gillisella ampelina (strain ATCC BAA-846 / DSM 112012 / S4) (Agrobacterium vitis)

Class: Nucleotide-sugar biosynthesis

Sub-pathway: N-acetyl-alpha-D-glucosamine 1-phosphate from alpha-D-glucosamine 6-phosphate (route II)
Step 2 of 2: Bifunctional protein GlmU, gene glmU (Avi_2170), UniProt B9JWC4, EC 2.7.7.23, 2.3.1.157
  alpha-D-glucosamine 1-phosphate + acetyl-CoA = N-acetyl-alpha-D-glucosamine 1-phosphate + CoA + H(+) [RHEA:13725]
  N-acetyl-alpha-D-glucosamine 1-phosphate + UTP + H(+) = UDP-N-acetyl-alpha-D-glucosamine + diphosphate [RHEA:13509]
  Cofactors: Mg(2+)
  Location: Cytoplasm
  Evidence for the pathway: by sequence model

Sub-pathway: UDP-N-acetyl-alpha-D-glucosamine from N-acetyl-alpha-D-glucosamine 1-phosphate
Step 1 of 1: Bifunctional protein GlmU, gene glmU (Avi_2170), UniProt B9JWC4, EC 2.7.7.23, 2.3.1.157
  alpha-D-glucosamine 1-phosphate + acetyl-CoA = N-acetyl-alpha-D-glucosamine 1-phosphate + CoA + H(+) [RHEA:13725]
  N-acetyl-alpha-D-glucosamine 1-phosphate + UTP + H(+) = UDP-N-acetyl-alpha-D-glucosamine + diphosphate [RHEA:13509]
  Cofactors: Mg(2+)
  Location: Cytoplasm
  Function: Catalyzes the last two sequential reactions in the de novo biosynthetic pathway for UDP-N-acetylglucosamine (UDP-GlcNAc). The C-terminal domain catalyzes the transfer of acetyl group from acetyl coenzyme A to glucosamine-1-phosphate (GlcN-1-P) to produce N-acetylglucosamine-1-phosphate (GlcNAc-1-P), which is converted into UDP-GlcNAc by the transfer of uridine 5-monophosphate (from uridine 5-triphosphate), a reaction catalyzed by the N-terminal domain.
  Evidence for the pathway: by sequence model
